Whole genome analysis for plant growth promotion profiling of Pantoea agglomerans CPHN2, a non-rhizobial nodule endophyte
Whole genome analysis for plant growth promotion profiling of Pantoea agglomerans CPHN2, a non-rhizobial nodule endophyte. Pradeep Kumar, et al. Front Microbiol. 2022;13:998821. PMC9676466, F6

Kyoto Encyclopedia of Genes and Genomes (KEGG) pathway gene mapping of the strain CPHN2 for siderophore synthesis.

Candidate Homo sapiens genes, from OCR of the figure and alias matching: MB, TH, EMB, MAK, ADA
